An enzyme

The enzyme described above: Deleted entry
EC 3.4.11.12
Class: Hydrolases > Acting on peptide bonds (peptidases) > Aminopeptidases

Comment:
- Deleted entry: thermophilic aminopeptidase

History:
- EC 3.4.11.12 created 1978, deleted 1997
